Gluconeogenesis in Staphylococcus aureus (strain Mu3 / ATCC 700698)

Class: Carbohydrate biosynthesis

Member: Fructose-1,6-bisphosphatase class 3, gene fbp (SAHV_2500), UniProt A7X6K5, EC 3.1.3.11
  beta-D-fructose 1,6-bisphosphate + H2O = beta-D-fructose 6-phosphate + phosphate [RHEA:11064]
  Cofactors: Mn(2+)
  Evidence for the pathway: by sequence model
Member: Phosphoenolpyruvate carboxykinase (ATP), gene pckA (SAHV_1776), UniProt A7X3N3, EC 4.1.1.49
  oxaloacetate + ATP = phosphoenolpyruvate + ADP + CO2 [RHEA:18617]
  Cofactors: Mn(2+)
  Location: Cytoplasm
  Function: Involved in the gluconeogenesis. Catalyzes the conversion of oxaloacetate (OAA) to phosphoenolpyruvate (PEP) through direct phosphoryl transfer between the nucleoside triphosphate and OAA.
  Evidence for the pathway: by sequence model
Member: Glucose-6-phosphate isomerase, gene pgi (SAHV_0957), UniProt A7X0H6, EC 5.3.1.9
  alpha-D-glucose 6-phosphate = beta-D-fructose 6-phosphate [RHEA:11816]
  Location: Cytoplasm
  Evidence for the pathway: by sequence model
Member: Triosephosphate isomerase, gene tpiA (SAHV_0771), UniProt A7WZS8, EC 5.3.1.1
  D-glyceraldehyde 3-phosphate = dihydroxyacetone phosphate [RHEA:18585]
  Location: Cytoplasm
  Function: Involved in the gluconeogenesis. Catalyzes stereospecifically the conversion of dihydroxyacetone phosphate (DHAP) to D-glyceraldehyde-3-phosphate (G3P).
  Evidence for the pathway: by sequence model
